Ligand: SKF96365
Type: synthetic organic

Targets:
1. TRPC1 [TRPC1] (channel blocker, non-selective; human)
2. TRPC3 [TRPC3] (channel blocker, non-selective; human)
3. TRPC4 [TRPC4] (channel blocker, non-selective; human)
4. TRPC5 [TRPC5] (channel blocker, non-selective; human)
5. TRPC6 [Trpc6] (channel blocker, antagonist, non-selective; pIC50 5.4; mouse; PMID 11179201)
6. TRPC7 [Trpc7] (channel blocker, antagonist, non-selective; mouse; PMID 10488066)
7. TRPP1 [PKD2] (channel blocker; human; PMID 16396967)
8. TRPV2 [TRPV2] (channel blocker, non-selective; pIC50 4.0; human; PMID 17673572)